HLA-B (major histocompatibility complex, class I, B)
Signalling relations curated in SPIKE. Organism: Homo sapiens.

Interacts with: MCM3 (Y2H) [PMID 17145710, 17353931]; MCM6 (Y2H) [PMID 17145710]; MCM7 (Y2H) [PMID 17145710, 17353931]; ADSS2 (Y2H) [PMID 17145710]; PDCD6IP (Y2H) [PMID 17145710]; SNAP91 (IP) [PMID 17353931]; APEH (Y2H) [PMID 17145710]; LTA4H (Y2H) [PMID 17145710]; LRPPRC (Y2H) [PMID 17145710, 17353931]; OPTN (IP) [PMID 17353931]; CALM1 (Y2H) [PMID 17145710]; TRIM28 (Y2H) [PMID 17145710, 17353931]; MAGEA1 (IP) [PMID 16189514]; MARS1 (Y2H) [PMID 17145710]; STMN1 (Y2H) [PMID 17145710, 17353931]; ALDH9A1 (Y2H) [PMID 17145710, 17353931]; NPEPPS (Y2H) [PMID 17145710]; LMNB1 (Y2H) [PMID 17145710]; LMNB2 (IP) [PMID 17353931]; KLRD1 (IP) [PMID 16189514]; KPNA3 (Y2H) [PMID 17145710]; KPNA2 (IP) [PMID 17353931]; ARHGEF4 (Y2H) [PMID 20936779]; RAB1B (Y2H) [PMID 17145710]; KIR3DL1 (IP) [PMID 16189514]
Interacts with: NUP155 (Y2H) [PMID 17145710, 17353931]; VMA21 (IP) [PMID 17353931]; RAB14 (Y2H) [PMID 17145710]; IMPDH2 (IP) [PMID 17353931]; TRIP11 (Y2H) [PMID 17145710, 17353931]; EEF1D (Y2H) [PMID 17145710, 17353931]; CDKN2A (Y2H) [PMID 17145710, 17353931]; CTPS1 (Y2H) [PMID 17145710]; B2M (IP) [PMID 8624811, 16189514]; DCTPP1 (IP) [PMID 17353931]; USP14 (Y2H) [PMID 17145710]; CLIC1 (Y2H) [PMID 17145710, 17353931]; DRG1 (Y2H) [PMID 17145710, 17353931]; PDCD5 (Y2H) [PMID 17145710, 17353931]; AHSA1 (Y2H) [PMID 17145710, 17353931]; AIFM1 (Y2H) [PMID 17145710, 17353931]; RCC1 (Y2H) [PMID 17145710, 17353931]; HSPE1 (Y2H) [PMID 17145710]; AASDHPPT (Y2H) [PMID 17145710, 17353931]; PRMT1 (IP) [PMID 17353931]; ACAT1 (Y2H) [PMID 17145710]; HPRT1 (Y2H) [PMID 17145710, 17353931]; ACTR1A (Y2H) [PMID 17145710]; APEX1 (Y2H) [PMID 17145710]; DYNLL1 (Y2H) [PMID 17145710]
Interacts with: GANAB (Y2H) [PMID 17145710, 17353931]; SLC25A1 (Y2H) [PMID 17145710, 17353931]; SLC1A5 (Y2H) [PMID 17145710, 17353931]; AKR1B1 (Y2H) [PMID 17145710]; RAB7B (IP) [PMID 17353931]; SHMT2 (Y2H) [PMID 17145710]; SGTA (Y2H) [PMID 17145710, 17353931]; SDHB (IP) [PMID 17353931]; SDHA (Y2H) [PMID 17145710]; SEC13 (IP) [PMID 17353931]; SET (IP) [PMID 17353931]; S100A11 (Y2H) [PMID 17145710, 17353931]; GDI1 (Y2H) [PMID 17145710, 17353931]; DAB2IP (IP) [PMID 17353931]; HINT1 (Y2H) [PMID 17145710, 17353931]; ATP5MG (Y2H) [PMID 17145710]; TBCA (Y2H) [PMID 17145710]; TARS1 (Y2H) [PMID 17145710]; MTHFD1 (Y2H) [PMID 17145710]; EIF3L (IP) [PMID 17353931]; SBDS (Y2H) [PMID 17145710, 17353931]; SUPT16H (Y2H) [PMID 17145710, 17353931]; EIF3F (Y2H) [PMID 17145710, 17353931]; NASP (Y2H) [PMID 17145710]; NAP1L1 (Y2H) [PMID 17145710]
Interacts with: HNRNPM (Y2H) [PMID 17145710, 17353931]; MYL6 (Y2H) [PMID 17145710]; ERP29 (Y2H) [PMID 17145710, 17353931]; TRA (IP) [PMID 16189514]; NDUFS1 (Y2H) [PMID 17145710]; TBCE (Y2H) [PMID 17145710]; BCAP31 (Y2H) [PMID 17145710, 17353931]; SNRPA1 (Y2H) [PMID 17145710]; SNRPB2 (Y2H) [PMID 17145710]; UGT1A1 (IP) [PMID 17353931]; SARS2 (IP) [PMID 17353931]; CBR1 (Y2H) [PMID 17145710, 17353931]; SSR1 (Y2H) [PMID 17145710, 17353931]; DDX21 (Y2H) [PMID 17145710]; SRP68 (Y2H) [PMID 17145710]; SRP14 (Y2H) [PMID 17145710]; MSN (Y2H) [PMID 17145710]; MST1 (IP) [PMID 17353931]; COX2 (Y2H) [PMID 17145710, 17353931]; ESD (Y2H) [PMID 17145710]; GMPS (Y2H) [PMID 17145710]; TXN (Y2H) [PMID 17145710]; TUFM (Y2H) [PMID 17145710, 17353931]; TSN (Y2H) [PMID 17145710]; CSDE1 (IP) [PMID 17353931]
Interacts with: EXOSC4 (Y2H) [PMID 17145710, 17353931]; MIF (Y2H) [PMID 17145710, 17353931]; GLUL (Y2H) [PMID 17145710, 17353931]; NACA4P (Y2H) [PMID 17145710, 17353931]; TFRC (Y2H) [PMID 17145710]; TKT (Y2H) [PMID 17145710]; TPT1 (Y2H) [PMID 17145710]; TPP2 (Y2H) [PMID 17145710]; TPM3 (Y2H) [PMID 17145710]; DUSP3 (Y2H) [PMID 17145710, 17353931]; FSCN1 (Y2H) [PMID 17145710, 17353931]; RHOA (Y2H) [PMID 17145710, 17353931]; ADGRG6 (IP) [PMID 17353931]; SFXN1 (Y2H) [PMID 17145710]; MTPN (Y2H) [PMID 17145710]; EIF3I (Y2H) [PMID 17145710, 17353931]; PFN2 (Y2H) [PMID 17145710]; PFKP (Y2H) [PMID 17145710, 17353931]; PFKL (Y2H) [PMID 17145710]; PFAS (Y2H) [PMID 17145710, 17353931]; PGD (Y2H) [PMID 17145710]; TRMT112 (IP) [PMID 17353931]; SLC25A5 (IP) [PMID 17353931]; EIF2S3 (Y2H) [PMID 17145710, 17353931]; SLIRP (Y2H) [PMID 17145710, 17353931]
Interacts with: OAT (Y2H) [PMID 17145710]; GRPEL1 (Y2H) [PMID 17145710, 17353931]; PEBP1 (Y2H) [PMID 17145710, 17353931]; PA2G4 (Y2H) [PMID 17145710, 17353931]; DHX9 (Y2H) [PMID 17145710, 17353931]; EEF1B2 (Y2H) [PMID 17145710, 17353931]; PCMT1 (Y2H) [PMID 17145710]; PCNA (Y2H) [PMID 17145710]; PCBP1 (Y2H) [PMID 17145710]; BANF1 (Y2H) [PMID 17145710, 17353931]; DAD1 (Y2H) [PMID 17145710]; FHL1 (Y2H) [PMID 17145710, 17353931]; GSPT1 (Y2H) [PMID 17145710]; SEPTIN2 (Y2H) [PMID 17145710, 17353931]; HLA-A (Y2H) [PMID 17145710, 17353931]; DYNLRB1 (Y2H) [PMID 17145710, 17353931]; UBE2K (Y2H) [PMID 17145710, 17353931]; ECHS1 (Y2H) [PMID 17145710]; HLA-C (Y2H) [PMID 17145710]; HLA-B (IP) [PMID 17353931]; HLA-B (IP) [PMID 17353931]; PSME3 (Y2H) [PMID 17145710]; CLPP (Y2H) [PMID 17145710]; NUTF2 (Y2H) [PMID 17145710, 17353931]; GSTM3 (IP) [PMID 17353931]
Interacts with: PNP (Y2H) [PMID 17145710]; NPM1 (IP) [PMID 17353931]; CDK5R1 (IP) [PMID 17353931]; DIABLO (Y2H) [PMID 17145710, 17353931]; C11orf58 (Y2H) [PMID 17145710, 17353931]; AKR7A2 (Y2H) [PMID 17145710, 17353931]; AHCY (Y2H) [PMID 17145710, 17353931]; CLTC (IP) [PMID 17353931]; DNAJA1 (Y2H) [PMID 17145710, 17353931]; DLC1 (IP) [PMID 17353931]; GOT1 (Y2H) [PMID 17145710]; COPS3 (Y2H) [PMID 17145710]; CCDC88A (IP) [PMID 17353931]; ARF6 (Y2H) [PMID 17145710]; PABPC1 (Y2H) [PMID 17145710, 17353931]; NUDT21 (IP) [PMID 17353931]; EML2 (IP) [PMID 17353931]; GLRX5 (Y2H) [PMID 17145710, 17353931]; NUDT5 (Y2H) [PMID 17145710, 17353931]; MAPRE1 (Y2H) [PMID 17145710]; CRK (Y2H) [PMID 17145710]; CS (Y2H) [PMID 17145710]; RAB21 (IP) [PMID 17353931]; EIF3H (Y2H) [PMID 17145710, 17353931]; ARL1 (Y2H) [PMID 17145710]
Interacts with: CPSF6 (Y2H) [PMID 17145710, 17353931]; LRRC40 (Y2H) [PMID 17145710]; LRRC59 (Y2H) [PMID 17145710, 17353931]; MRPL40 (Y2H) [PMID 17145710, 17353931]; TOMM40 (Y2H) [PMID 17145710, 17353931]; ATP6V1A (Y2H) [PMID 17145710, 17353931]; CST6 (IP) [PMID 17353931]; AKR1A1 (IP) [PMID 17353931]; UBA2 (IP) [PMID 17353931]; RCC2 (Y2H) [PMID 17145710, 17353931]; SND1 (IP) [PMID 17353931]; ZNRD2 (Y2H) [PMID 17145710]; SEC23A (Y2H) [PMID 17145710]; SMC2 (IP) [PMID 17353931]; PAICS (Y2H) [PMID 17145710, 17353931]; VARS1 (Y2H) [PMID 17145710, 17353931]; TXNDC17 (Y2H) [PMID 17145710, 17353931]; NUDC (Y2H) [PMID 17145710]; VDAC1 (Y2H) [PMID 17145710]; VDAC3 (Y2H) [PMID 17145710]; VCP (Y2H) [PMID 17145710]; HBA1 (Y2H) [PMID 17145710]; UBE2D3 (Y2H) [PMID 17145710, 17353931]; UQCRC2 (Y2H) [PMID 17145710]; BTF3 (Y2H) [PMID 17145710, 17353931]
Interacts with: LILRB1 (IP) [PMID 16189514]; RUVBL2 (Y2H) [PMID 17145710, 17353931]; PGRMC1 (Y2H) [PMID 17145710, 17353931]; AFP (Y2H) [PMID 17145710, 17353931]; SAR1A (Y2H) [PMID 17145710]; NAA15 (Y2H) [PMID 17145710, 17353931]; PTPN22 (IP) [PMID 17353931]; PHGDH (IP) [PMID 17353931]; CAPRIN1 (Y2H) [PMID 17145710, 17353931]; TIMM13 (Y2H) [PMID 17145710, 17353931]; VPS35 (Y2H) [PMID 17145710, 17353931]; ATF7IP (Y2H) [PMID 15231748]; CYCS (Y2H) [PMID 17145710, 17353931]; CACYBP (Y2H) [PMID 17145710, 17353931]; DDOST (Y2H) [PMID 17145710, 17353931]; WDR48 (Y2H) [PMID 17145710, 17353931]; CIP2A (IP) [PMID 17353931]; RAB7A (Y2H) [PMID 17145710]; EIF3D (Y2H) [PMID 17145710, 17353931]; HSPA4L (Y2H) [PMID 17145710]; STRAP (Y2H) [PMID 17145710, 17353931]; COPG1 (Y2H) [PMID 17145710, 17353931]; ALK (Y2H) [PMID 17145710]; CD81 (Y2H) [PMID 17145710, 17353931]; PSMA3 (IP) [PMID 17353931]
Interacts with: PSMA1 (Y2H) [PMID 17145710, 17353931]; PSMC1 (Y2H) [PMID 17145710]; PSMA6 (Y2H) [PMID 17145710, 17353931]; PSMB1 (Y2H) [PMID 17145710, 17353931]; PSMA7 (Y2H) [PMID 17145710, 17353931]; PSMB3 (Y2H) [PMID 17145710]; PSMB4 (Y2H) [PMID 17145710, 17353931]; PSMB6 (Y2H) [PMID 17145710, 17353931]; PSMD13 (Y2H) [PMID 17145710]; PSMD1 (Y2H) [PMID 17145710]; PSMC6 (Y2H) [PMID 17145710, 17353931]; PSMD3 (Y2H) [PMID 17145710]; PSMD2 (Y2H) [PMID 17145710]; PSMD4 (Y2H) [PMID 17145710, 17353931]; GARS1 (Y2H) [PMID 17145710]; LAGE3 (Y2H) [PMID 17145710, 17353931]; SEC11A (Y2H) [PMID 17145710, 17353931]; BCL2L11 (IP) [PMID 17353931]; HSP90B3P (IP) [PMID 17353931]; RAB2A (Y2H) [PMID 17145710, 17353931]; IARS2 (Y2H) [PMID 17145710]; TAGLN2 (Y2H) [PMID 17145710, 17353931]; ZBP1 (IP) [PMID 17353931]; PDIA4 (Y2H) [PMID 17145710, 17353931]; RAB5C (Y2H) [PMID 17145710, 17353931]
Interacts with: RAB6A (IP) [PMID 17353931]; RBBP7 (Y2H) [PMID 17145710]; RDX (Y2H) [PMID 17145710]; RANGAP1 (Y2H) [PMID 17145710, 17353931]; RANBP1 (Y2H) [PMID 17145710]; RUVBL1 (IP) [PMID 17353931]; RBBP4 (Y2H) [PMID 17145710, 17353931]; RARS1 (Y2H) [PMID 17145710]; TMED2 (Y2H) [PMID 17145710, 17353931]; PTGES3 (Y2H) [PMID 17145710, 17353931]; IGF2BP1 (Y2H) [PMID 17145710]; KCTD12 (Y2H) [PMID 17145710, 17353931]; PSMD6 (Y2H) [PMID 17145710, 17353931]; CKMT1B (Y2H) [PMID 17145710, 17353931]; ANXA2 (Y2H) [PMID 17145710, 17353931]; TRAP1 (Y2H) [PMID 17145710, 17353931]; SNX3 (Y2H) [PMID 17145710]; GFPT1 (Y2H) [PMID 17145710, 17353931]; ACTR2 (Y2H) [PMID 17145710]; RTCA (Y2H) [PMID 17145710]; AIMP1 (Y2H) [PMID 17145710]; ARPC2 (Y2H) [PMID 17145710, 17353931]; SYNCRIP (Y2H) [PMID 17145710, 17353931]; MCTS1 (Y2H) [PMID 17145710, 17353931]; QTRT1 (IP) [PMID 17353931]
Interacts with: SEC63 (Y2H) [PMID 17145710, 17353931]; TTLL12 (Y2H) [PMID 17145710, 17353931]; PLS3 (Y2H) [PMID 17145710, 17353931]; DDT (Y2H) [PMID 17145710]; PPY (IP) [PMID 17353931]; PREP (Y2H) [PMID 17145710]; PPIB (Y2H) [PMID 17145710, 17353931]; PPP2CB (Y2H) [PMID 17145710]; EZR (Y2H) [PMID 17145710, 17353931]; MAPK1 (Y2H) [PMID 17145710, 17353931]; MAP2K1 (Y2H) [PMID 17145710, 17353931]; CSN3 (IP) [PMID 17353931]; FUS (Y2H) [PMID 17145710, 17353931]; FKBP3 (Y2H) [PMID 17145710]; DLAT (Y2H) [PMID 17145710]; HADHA (Y2H) [PMID 17145710]; HADH (IP) [PMID 17353931]; APOBEC2 (IP) [PMID 17353931]; PSAT1 (IP) [PMID 17353931]; CSTB (Y2H) [PMID 17145710]; RPL32 (Y2H) [PMID 17145710, 17353931]; RPL29 (Y2H) [PMID 17145710]; RPL38 (Y2H) [PMID 17145710]; RPL37A (Y2H) [PMID 17145710]; RPL23A (Y2H) [PMID 17145710]
Interacts with: RPL24 (Y2H) [PMID 17145710]; RPA3 (Y2H) [PMID 17145710]; ACAT2 (Y2H) [PMID 17145710]; RPN1 (Y2H) [PMID 17145710]; RPS9 (Y2H) [PMID 17145710]; RPS14 (Y2H) [PMID 17145710]; RPS21 (Y2H) [PMID 17145710]; RRM1 (Y2H) [PMID 17145710, 17353931]; AICDA (IP) [PMID 17353931]; CAPZA1 (Y2H) [PMID 17145710]